Ruthenium Red
Mus musculus, Comparative Toxicogenomics Database, MeSH D012430

Interactions in context:
- Ruthenium Red inhibits the reaction [Olanzapine results in decreased expression of ACACA mRNA] (PMID 32652086)
- Ruthenium Red inhibits the reaction [Olanzapine results in decreased expression of ADIPOQ protein] (PMID 32652086)
- Ruthenium Red inhibits the reaction [Olanzapine results in increased expression of AGRP mRNA] (PMID 32652086)
- Ruthenium Red inhibits the reaction [Olanzapine results in decreased expression of AKT1 mRNA] (PMID 32652086)
- [Aconitine co-treated with Ruthenium Red] results in increased expression of BAX protein (PMID 37506855)
- [Aconitine co-treated with Ruthenium Red] results in increased cleavage of CASP3 protein (PMID 37506855)
- [N-(2-hydroxy-3-(2-cyano-3-chlorophenoxy)propyl)-1,1-dimethyl-2-(2-nephthyl)ethylamine co-treated with Ruthenium Red] inhibits the reaction [deoxynivalenol results in increased expression of CCK protein] (PMID 26979077)
- Ruthenium Red inhibits the reaction [deoxynivalenol results in increased expression of CCK protein] (PMID 26979077)
- Ruthenium Red inhibits the reaction [Olanzapine results in increased expression of GFAP mRNA] (PMID 32652086)
- Ruthenium Red inhibits the reaction [Olanzapine results in increased expression of GHRL protein] (PMID 32652086)
- Ruthenium Red inhibits the reaction [Olanzapine results in increased expression of GHSR mRNA] (PMID 32652086)
- Ruthenium Red inhibits the reaction [Olanzapine results in increased expression of IL6 protein] (PMID 32652086)
- Ruthenium Red inhibits the reaction [Olanzapine results in increased expression of LEP protein] (PMID 32652086)
- [Aconitine co-treated with Ruthenium Red] results in increased expression of MCU protein (PMID 37506855)
- Ruthenium Red inhibits the reaction [tianhuang inhibits the reaction [Dexamethasone results in decreased expression of MICU1 protein]] (PMID 37337224)
- Ruthenium Red promotes the reaction [Dexamethasone results in decreased expression of MICU1 protein] (PMID 37337224)
- Ruthenium Red inhibits the reaction [cinnamaldehyde results in increased activity of MPO protein] (PMID 21466812)
- Ruthenium Red inhibits the reaction [Trinitrobenzenesulfonic Acid results in increased activity of MPO protein] (PMID 22882778)
- Ruthenium Red inhibits the reaction [Olanzapine results in increased expression of NFKB1 mRNA] (PMID 32652086)
- Ruthenium Red inhibits the reaction [Olanzapine results in increased expression of NPY mRNA] (PMID 32652086)
- Ruthenium Red inhibits the reaction [Olanzapine results in decreased expression of PIK3R1 mRNA] (PMID 32652086)
- Ruthenium Red inhibits the reaction [Olanzapine results in decreased expression of POMC mRNA] (PMID 32652086)
- Ruthenium Red inhibits the reaction [tianhuang inhibits the reaction [Dexamethasone results in decreased expression of and results in decreased phosphorylation of PRKAA1 protein]] (PMID 37337224)
- Ruthenium Red promotes the reaction [Dexamethasone results in decreased expression of and results in decreased phosphorylation of PRKAA1 protein] (PMID 37337224)
- Ruthenium Red inhibits the reaction [Olanzapine results in increased expression of PRKAG2 mRNA] (PMID 32652086)
- [Ruthenium Red co-treated with N-(2-hydroxy-3-(2-cyano-3-chlorophenoxy)propyl)-1,1-dimethyl-2-(2-nephthyl)ethylamine] inhibits the reaction [deoxynivalenol results in increased expression of PYY protein alternative form] (PMID 26979077)
- Ruthenium Red inhibits the reaction [deoxynivalenol results in increased expression of PYY protein alternative form] (PMID 26979077)
- Ruthenium Red inhibits the reaction [Olanzapine results in increased expression of TNF protein] (PMID 32652086)
- Ruthenium Red inhibits the reaction [1-oleoyl-2-acetylglycerol results in increased activity of TRPA1 protein] (PMID 15046718)
- Ruthenium Red inhibits the reaction [allyl isothiocyanate results in increased activity of TRPA1 protein] (PMID 15843607)
- Ruthenium Red inhibits the reaction [Arachidonic Acid results in increased activity of TRPA1 protein] (PMID 15046718)
- Ruthenium Red inhibits the reaction [cinnamaldehyde results in increased activity of TRPA1 protein] (PMID 15046718)
- Ruthenium Red binds to and results in decreased activity of TRPV1 protein (PMID 23747933)
- Ruthenium Red inhibits the reaction [Olanzapine results in increased expression of TRPV1 mRNA] (PMID 32652086)
- Ruthenium Red inhibits the reaction [Olanzapine results in increased expression of TRPV3 mRNA] (PMID 32652086)

Effects on cell and tissue processes:
- [Aconitine co-treated with Ruthenium Red] affects ATP metabolic process, in Hippocampus, Neurons, Cell Line (PMID 37506855)
- [[Aconitine co-treated with Ruthenium Red] affects ATP metabolic process] which results in decreased abundance of Adenosine Triphosphate, in Hippocampus, Neurons, Cell Line (PMID 37506855)
- Ruthenium Red inhibits the reaction [tianhuang inhibits the reaction [[Dexamethasone affects ATP metabolic process] which results in decreased abundance of Adenosine Triphosphate]], in 3T3-L1 Cells, Adipocytes (PMID 37337224)
- Ruthenium Red inhibits the reaction [[hydroquinone affects calcium channel activity] which results in increased import of Calcium], in Ganglia, Spinal, Neurons, Cells, Cultured (PMID 28790335)
- Ruthenium Red inhibits the reaction [tianhuang inhibits the reaction [[Dexamethasone affects cellular calcium ion homeostasis] which results in decreased abundance of Calcium]], in 3T3-L1 Cells, Adipocytes, Mitochondria (PMID 37337224)
- [Ruthenium Red co-treated with Aconitine] results in increased cellular metabolic process, in Hippocampus, Neurons, Cell Line (PMID 37506855)
- Ruthenium Red inhibits the reaction [Olanzapine results in increased fat pad development], in Intra-Abdominal Fat (PMID 32652086)
- Ruthenium Red inhibits the reaction [tianhuang inhibits the reaction [[Dexamethasone affects glucose metabolic process] which results in increased abundance of Glucose]], in 3T3-L1 Cells, Adipocytes (PMID 37337224)
- Ruthenium Red inhibits the reaction [[1,4-anthraquinone analog co-treated with Calcium] affects mitochondrial calcium ion homeostasis], in Liver, Mitochondria (PMID 17912452)
- Ruthenium Red inhibits the reaction [flufenoxuron affects mitochondrial calcium ion homeostasis], in Leydig Cells, Cells, Cultured, Mitochondria (PMID 33771252)
- Ruthenium Red inhibits the reaction [flufenoxuron affects mitochondrial calcium ion homeostasis], in Sertoli Cells, Cells, Cultured, Mitochondria (PMID 33771252)
- Ruthenium Red inhibits the reaction [Olanzapine results in increased negative regulation of heat generation], in Body Regions (PMID 32652086)
- Ruthenium Red inhibits the reaction [[Olanzapine results in increased negative regulation of heat generation] which results in decreased temperature homeostasis], in Body Regions (PMID 32652086)
- Ruthenium Red inhibits the reaction [Olanzapine results in increased negative regulation of locomotion involved in locomotory behavior], in Body Regions (PMID 32652086)
- Ruthenium Red inhibits the reaction [Olanzapine results in increased positive regulation of eating behavior] (PMID 32652086)
- Ruthenium Red inhibits the reaction [Olanzapine results in increased positive regulation of insulin secretion], in Serum (PMID 32652086)
- Ruthenium Red inhibits the reaction [Olanzapine results in increased positive regulation of multicellular organism growth], in Body Regions (PMID 32652086)
- [Aconitine co-treated with Ruthenium Red] affects regulation of mitochondrial membrane potential, in Hippocampus, Neurons, Cell Line, Mitochondria (PMID 37506855)
- Ruthenium Red inhibits the reaction [flufenoxuron affects regulation of mitochondrial membrane potential], in Leydig Cells, Cells, Cultured, Mitochondria (PMID 33771252)
- Ruthenium Red inhibits the reaction [flufenoxuron affects regulation of mitochondrial membrane potential], in Sertoli Cells, Cells, Cultured, Mitochondria (PMID 33771252)
- Ruthenium Red inhibits the reaction [tianhuang inhibits the reaction [Dexamethasone affects regulation of mitochondrial membrane potential]], in 3T3-L1 Cells, Adipocytes, Mitochondria (PMID 37337224)
- Ruthenium Red inhibits the reaction [Olanzapine results in decreased triglyceride homeostasis], in Serum (PMID 32652086)
- Ruthenium Red inhibits the reaction [[Olanzapine results in decreased triglyceride homeostasis] which results in increased abundance of Triglycerides], in Serum (PMID 32652086)
